RPS27AP17 (Homo sapiens): relations recorded in Comparative Toxicogenomics Database
Pathway Commons computed the links between genes from records about chemicals. Many just mean that two genes share a chemical or a treatment in the cited papers.

RPS27AP17 has its expression controlled by INS [PMID 28628672].
RPS27AP17 is affected by 3-isobutyl-1-methyl-7H-xanthine [PMID 28628672]; bisphenol A [PMID 28628672]; dexamethasone [PMID 28628672]; indometacin [PMID 28628672].